Peptidyl-diphthamide biosynthesis in Pyrobaculum calidifontis (strain DSM 21063 / JCM 11548 / VA1)

Class: Protein modification

Member: Diphthine synthase, gene dphB (Pcal_0705), UniProt A3MU14, EC 2.1.1.98
  2-[(3S)-amino-3-carboxypropyl]-L-histidyl-[translation elongation factor 2] + 3 S-adenosyl-L-methionine = diphthine-[translation elongation factor 2] + 3 S-adenosyl-L-homocysteine + 3 H(+) [RHEA:36415]
  Evidence for the pathway: by sequence model
